MNXR199165: reaction in the MetaNetX namespace

Reaction: alphitonin = (2R,3R)-dihydroquercetin
Mass and charge balanced.
Compounds:
- alphitonin (MNXM102616; chebi:69013), C15H12O7, charge 0, SMILES O=C1C2=C(O)C=C(O)C=C2OC1(O)CC1=CC=C(O)C(O)=C1
- (2R,3R)-dihydroquercetin (MNXM1370060; chebi:17948), C15H12O7, charge 0, SMILES O=C1C2=C(O)C=C(O)C=C2O[C@H](C2=CC=C(O)C(O)=C2)[C@H]1O

The same reaction in each source database:
- KEGG R13083: Taxifolin <=> Alphitonin
